MNXR160613: Poly 3 hydroxyalkanoate polymerase

Reaction: C141 Medium chain length Polyhydroxyalkanoate cis 5 + CoA = Pre existent Polyhydroxyalkanoate granule + 3 hydroxy 5Z tetradecenyl CoA
Not balanced or not checked.
Compounds:
- C141 Medium chain length Polyhydroxyalkanoate cis 5 (MNXM1092042; biggM:C141d5PHA)
- CoA (MNXM727276; chebi:57287), C21H32N7O16P3S, charge -4, SMILES CC(C)(COP(=O)([O-])OP(=O)([O-])OC[C@H]1O[C@@H](N2C=NC3=C2N=CN=C3N)[C@H](O)[C@@H]1OP(=O)([O-])[O-])[C@@H](O)C(=O)NCCC(=O)NCCS
- Pre existent Polyhydroxyalkanoate granule (MNXM1092425; biggM:PHAg)
- 3 hydroxy 5Z tetradecenyl CoA (MNXM1092469; biggM:R_3htd5coa)

The same reaction in each source database:
- BiGG PHAP2C141d5 (Poly 3 hydroxyalkanoate polymerase): Coenzyme A + C141 Medium chain length Polyhydroxyalkanoate  cis 5 = Pre existent Polyhydroxyalkanoate granule + 3 hydroxy  5Z  tetradecenyl CoA
